Organism: Oryzias latipes
Source: iPTMnet
Note: the organism is that of the substrates

Substrates (phosphorylation sites) (1):
- yap1 (Yes1 associated transcriptional regulator): S119 (UniProt); S21 (UniProt); S69 (UniProt); S87 (UniProt); PMID 25778702

Enzyme: LATS2
